Pathway figure: Context-Dependent Divergence of Conserved Molecular Pathways in Cancer and Neurodegeneration
Paper: Conserved Pathways, Divergent Outcomes: A Cross-Species Genomic Perspective on the Cancer–Neurodegeneration Paradox. Bhargavi Rajarathinam, et al. Int J Mol Sci. 2026 Apr;27(7). PMC13073009, F4
Possible Homo sapiens genes, matched automatically to the figure's text: IGF1, MTOR, CTNNB1, PIN1, ATM

Caption: Context-Dependent Divergence of Conserved Molecular Pathways in Cancer and Neurodegeneration. Solid arrows indicate signaling relationships, dashed arrows represent indirect downstream effects, and red arrows denote changes in pathway activity (upward arrows indicate increased activity, whereas downward arrows indicate decreased activity)
